Compound: dTDP-3-amino-4-oxo-2,3,6-trideoxy-L-allose
KEGG compound C21137
Also called: dTDP-3-amino-4-keto-2,3,6-trideoxy-L-allose

Properties
- Formula: C16H25N3O13P2
- Exact mass: 529.0863
- Mol weight: 529.33

Reactions
- dTDP-3-amino-2,3,6-trideoxy-4-keto-D-glucose <=> dTDP-3-amino-4-oxo-2,3,6-trideoxy-L-allose (R11138)
- dTDP-3-amino-4-oxo-2,3,6-trideoxy-L-allose <=> dTDP-L-ristosamine (R11139)

Pathways
- Staurosporine biosynthesis (map00404)
- Biosynthesis of secondary metabolites (map01110)
- Biosynthesis of nucleotide sugars (map01250)

Cross-references
- PubChem: 313046617
- ChEBI: 192478
